One subsystem of Plata2010_P_falciparum_iTH366 (BioModels MODEL1007060000), a genome-scale metabolic model of Plasmodium falciparum: 7 reactions and 3 genes.

1. dolichyl-phosphate-mannose-glycolipid_alpha-mannosyltransferase, EC 2.4.1.130
   0.1 Dolichyl phosphate D-mannose + 0.1 alpha-D-Mannosyl)4-beta-D-mannosyl-diacetylchitobiosyldiphosphodolichol => 0.1 Dolichol phosphate + H_H + 0.1 alpha-D-Mannosyl)5-beta-D-mannosyl-diacetylchitobiosyldiphosphodolichol  (cytosol)
   Genes: MAL13P1_210

2. dolichyl-phosphate-mannose-glycolipid_alpha-mannosyltransferase, EC 2.4.1.130
   0.1 Dolichyl phosphate D-mannose + 0.1 alpha-D-Mannosyl)5-beta-D-mannosyl-diacetylchitobiosyldiphosphodolichol => 0.1 Dolichol phosphate + H_H + 0.1 alpha-D-Mannosyl)6-beta-D-mannosyl-diacetylchitobiosyldiphosphodolichol  (cytosol)
   Genes: MAL13P1_210

3. dolichyl-phosphate-mannose-glycolipid_alpha-mannosyltransferase, EC 2.4.1.130
   0.1 Dolichyl phosphate D-mannose + 0.1 alpha-D-Mannosyl)6-beta-D-mannosyl-diacetylchitobiosyldiphosphodolichol => 0.1 Dolichol phosphate + H_H + 0.1 alpha-D-Mannosyl)7-beta-D-mannosyl-diacetylchitobiosyldiphosphodolichol  (cytosol)
   Genes: MAL13P1_210

4. dolichyl-phosphate-mannose-glycolipid_alpha-mannosyltransferase, EC 2.4.1.130
   0.1 Dolichyl phosphate D-mannose + 0.1 alpha-D-Mannosyl)7-beta-D-mannosyl-diacetylchitobiosyldiphosphodolichol => 0.1 Dolichol phosphate + H_H + 0.1 alpha-D-Mannosyl)8-beta-D-mannosyl-diacetylchitobiosyldiphosphodolichol  (cytosol)
   Genes: MAL13P1_210

5. N-Acetylglucosaminylphosphatidylinositol_deacetylase, EC 3.5.1.89
   N-Acetyl-D-glucosaminylphosphatidylinositol_C17H29NO14PFULLRCO2FULLR2CO2 + H2O_H2O => Acetate_C2H3O2 + D-glucosaminylphosphatidylinositol_C15H28NO13PFULLRCO2FULLR2CO2  (cytosol)
   Genes: PFF1190c

6. Glucosaminylphosphatidyl inositol acetyltransferase
   D-glucosaminylphosphatidylinositol_C15H28NO13PFULLRCO2FULLR2CO2 + Palmitoyl CoA n C160CoA => CoA + lucosaminyl-acylphosphatidylinositol_C31H58NO14PFULLRCO2FULLR2CO2  (cytosol)
   Genes: PFF0740c

7. GlcN-acylPI mannosyltransferase, endoplasmic reticulum
   0.1 Dolichyl phosphate D-mannose + lucosaminyl-acylphosphatidylinositol_C31H58NO14PFULLRCO2FULLR2CO2 => 0.1 Dolichol phosphate + H_H + mannosyl-glucosaminyl-acylphosphatidylinositiol  (cytosol)

Genes: MAL13P1_210, PFF1190c, PFF0740c

Subsystem: Lipids GPIAnchorBiosynthesis